D-alanine degradation in Pseudomonas putida (strain GB-1)

Class: Amino-acid degradation

Sub-pathway: NH(3) and pyruvate from D-alanine
Step 1 of 1: D-amino acid dehydrogenase, gene dadA (PputGB1_5322), UniProt B0KQ74, EC 1.4.99.-
  a D-alpha-amino acid + A + H2O = a 2-oxocarboxylate + AH2 + NH4(+) [RHEA:18125]
  Cofactors: FAD
  Function: Oxidative deamination of D-amino acids.
